Reaction catalysed:
- (3S,5S)-3,5-diaminohexanoate + NAD(+) + H2O = (5S)-5-amino-3-oxohexanoate + NH4(+) + NADH + H(+)
Rhea reactions: (3S,5S)-3,5-diaminohexanoate + NAD(+) + H2O = (5S)-5-amino-3-oxohexanoate + NH4(+) + NADH + H(+) (RHEA:19633)
Pathways recorded on its proteins:
- Amino-acid degradation; L-lysine degradation via acetate pathway (2)

Swiss-Prot proteins (2 in 2 organisms):
- Acetoanaerobium sticklandii (strain ATCC 12662 / DSM 519 / JCM 1433 / CCUG 9281 / NCIMB 10654 / HF) (Clostridium sticklandii): kdd (E3PRJ9)
- Fusobacterium nucleatum subsp. nucleatum (strain ATCC 25586 / DSM 15643 / BCRC 10681 / CIP 101130 / JCM 8532 / KCTC 2640 / LMG 13131 / VPI 4355): kdd (Q8RHX3)

This is EC 1.4.1.11, L-erythro-3,5-diaminohexanoate dehydrogenase.
Class: Oxidoreductases (EC 1.-.-.-) > Acting on the CH-NH2 group of donors (EC 1.4.-.-) > With NAD(+) or NADP(+) as acceptor (EC 1.4.1.-)
